Pathway figure: Validation and pathway analysis of elevated S100A8 protein in FSHD
Paper: Multi-Omics Identifies Circulating miRNA and Protein Biomarkers for Facioscapulohumeral Dystrophy. Christopher R. Heier, et al. J Pers Med. 2020 Dec;10(4):236. PMC7711540, F5
Possible Homo sapiens genes, matched automatically to the figure's text: S100A8, S100A9, KRT16, TMSB4X, TMSB10, JUN, IGF1, TLR4, FOS, PFN1, PROC, CFL1, TPM4, TMEM245, PANK3, ATP11C, MIR34AHG, HUWE1, SEC24B, MIR100HG, SKA2

Caption: Validation and pathway analysis of elevated S100A8 protein in FSHD. (a) ELISA of S100A8 protein in plasma from a separate validation set of FSHD1 patients. (b) Bioinformatic pathway analysis was used to identify known connections between candidate protein markers with S100A8 pathway proteins involved in TLR4 signaling. (c) Bioinformatic pathway analysis was used to identify established connections between candidate miRNAs with S100A8 pathway proteins involved in TLR4 signaling. (d) Bioinformatic analysis of ChIP-seq defined binding sites for the key S100A8 pathway transcription factors AP-1 (FOS and JUN) and NF-κB (RELA), at potential regulatory regions of the candidate miRNAs that were found to increase in FSHD plasma. Binding sites represent the combined number of potential promoter (within 2 kb of promoter) and enhancer (within 10 kb) regulatory regions with ChIP-seq-confirmed transcription factor binding for each miRNA home gene. (** p ≤ 0.01; n = 13 healthy control volunteers, 19 FSHD1; panels (b,c) produced using Ingenuity Pathway Analysis software, red = increased, blue = decreased; data for panel (d) produced using the Factorbook ChIP-seq data repository from ENCODE and the UCSC genome browser).
